rhamnolipid biosynthesis

Source: MetaCyc pathway diagram

Identifier: PWY-6648

Processes:
1. 2 a (3R)-3-hydroxyacyl-[acyl-carrier protein] + H2O => a 3-(3-hydroxyalkanoyloxy)alkanoate + H+ + 2 acyl-carrier protein
   catalysed by: RhlA
2. dTDP-β-L-rhamnose + a 3-(3-hydroxyalkanoyloxy)alkanoate => dTDP + a mono-rhamnolipid + H+
   catalysed by: RhlB
3. dTDP-β-L-rhamnose + a mono-rhamnolipid => a di-rhamnolipid + H+ + dTDP
   catalysed by: RhlC
